microRNA: hsa-miR-6810-5p
Species: Homo sapiens
Database: miRTarBase
Content: experimentally tested microRNA to target interactions; genes are those of the organism named

Weak evidence from HITS-CLIP, PMID 19536157 (5):
- CACNB2 (calcium voltage-gated channel auxiliary subunit beta 2)
- ZNF281 (zinc finger protein 281)
- CALU (calumenin)
- HLX (H2.0 like homeobox)
- DNAJC30 (DnaJ heat shock protein family (Hsp40) member C30)

Weak evidence from HITS-CLIP, PMID 21572407 (1):
- UGT2B4 (UDP glucuronosyltransferase family 2 member B4)

Weak evidence from HITS-CLIP, PMID 23313552 (6):
CYBRD1, HBS1L, PPP1R10, TBC1D13, TBPL1, ZBTB46

Weak evidence from HITS-CLIP, PMID 23824327 (8):
MSI1, TBX2, CBX8, SAMD9L, MYO1H, TLX1, OSMR, TMED4

Weak evidence from PAR-CLIP, PMID 20371350 (5):
- CACNA1C (calcium voltage-gated channel subunit alpha1 C)
- CCDC137 (coiled-coil domain containing 137)
- CDCP1 (CUB domain containing protein 1)
- IL21R (interleukin 21 receptor)
- TMEM69 (transmembrane protein 69)

Weak evidence from PAR-CLIP, PMID 21572407 (2):
HAND1, VAT1

Weak evidence from PAR-CLIP, PMID 22012620 (3):
- BCL11A (BCL11 transcription factor A)
- HNRNPD (heterogeneous nuclear ribonucleoprotein D)
- SCIN (scinderin)

Weak evidence from PAR-CLIP, PMID 22100165 (3):
CNKSR3 DRAXIN GTPBP4

Weak evidence from PAR-CLIP, PMID 23446348 (8):
- DYNAP (dynactin associated protein)
- FAM168A (family with sequence similarity 168 member A)
- GIGYF1 (GRB10 interacting GYF protein 1)
- MAPK1 (mitogen-activated protein kinase 1)
- NAGK (N-acetylglucosamine kinase)
- PPP1R9B (protein phosphatase 1 regulatory subunit 9B)
- SLC25A37 (solute carrier family 25 member 37)
- YIPF4 (Yip1 domain family member 4)

Weak evidence from PAR-CLIP, PMID 23592263 (27):
B3GALNT2, BCL7B, BLCAP, CIAPIN1, FIBCD1, GPRC5A, HLA-A, KLHDC3, LCOR, LDB1, MARCKSL1, MARK2, MID1IP1, MKNK2, PEDS1, PEDS1-UBE2V1, PLXND1, PTPN14, RAC1, REXO1, SERINC1, STS, TNRC6A, TPP1, UBE2V1,
UNC5B, ZNF740

Weak evidence from PAR-CLIP, PMID 24398324 (1):
- SRCAP (Snf2 related CREBBP activator protein)

Weak evidence from PAR-CLIP, PMID 26701625 (30):
ESYT1 ZNF516 HOXB6 DAB2IP RHBDD1 ZBTB37 ZBTB20 RHOC FKBP8 HLA-C NACC1 COPZ1 NBL1 TEX261 SEPTIN9 PKM HSP90AB1 CBX5 CLDN4 PYCR1 LARP1 HOXA7 RPS6KA4 PGAM1 NPLOC4
MICOS10-NBL1 MSN TCF3 POLR2F NFIC

Weak evidence from PAR-CLIP, PMID 27292025 (7):
- SPON2 (spondin 2)
- TRMT112 (tRNA methyltransferase activator subunit 11-2)
- RNF126 (ring finger protein 126)
- PNPLA7 (patatin like domain 7, lysophospholipase)
- CYRIA (CYFIP related Rac1 interactor A)
- CRK (CRK proto-oncogene, adaptor protein)
- SESN1 (sestrin 1)
